EC 1.1.1.366: L-idonate 5-dehydrogenase (NAD+) (BRENDA)
Synonyms: GluE, L-IdnDH, L-idonate 5-dehydrogenase, L-idonate dehydrogenase, LidnDH, NAD+ requiring L-idonate 5-dehydrogenase
BRENDA pathways: ketogluconate metabolism
MetaCyc pathways: L-ascorbate degradation IV; L-idonate degradation

Protein in Vitis vinifera: studied in [DeBolt 2006]; VIT_16s0100g00290 (Q1PSI9) [Wen 2010]; VIT_16s0100g00290 (Q1PSI9) (cv. Cabernet Sauvignon, clone338) [Sun 2015]
Natural substrates and products in Vitis vinifera: L-idonate + NAD+ <=> 5-dehydro-D-gluconate + NADH + H+ [DeBolt 2006]; no activity with NADPH and NADP+ [DeBolt 2006]; sorbitol + NAD+ <=> ? (when sorbitol is tested as a substrate, NAD+ reduction occurs but at a very low rate) [DeBolt 2006]; L-idonate + NAD+ -> 5-dehydro-D-gluconate + NADH + H+ [Sun 2015]
Cofactors in Vitis vinifera: NAD+ [DeBolt 2006, Sun 2015]; NADH [DeBolt 2006]
Function in Vitis vinifera: cultivar Cabernet Sauvignon transcriptome analysis dependent on regional parameters of six different samples, overview. Two unigenes encoding L-idonate dehydrogenase (LidnDH) are detected from the assembled transcriptome. One is expressed higher in Changli region berries than in Gaotai region berries at E-L 31 stage,while the other is expressed higher at E-L 38 stage in Gaotai region berries [Sun 2015]; physiological function (enzyme LidnDH catalyzes the conversion of L-idonate to 5-keto D-gluconic acid in plant and is proposed to be a rate-limiting step in biosynthesis of tartaric acid from ascorbic acid) [Sun 2015]
Localisation in Vitis vinifera: cell wall (low in 21d berries) [Wen 2010]; chloroplast (low in 21d berries) [Wen 2010]; cytoplasm (mainly in 21d and 60d berries) [Wen 2010]; secondary cell wall (low in 21d berries) [Wen 2010]; vacuole (mainly in 60d berries) [Wen 2010]
Source tissue in Vitis vinifera: fruit [DeBolt 2006]; leaf [DeBolt 2006]; fruit (high expression level in full bloom, almost no transcript of the enzyme in mature berries) [Wen 2010]; berry (grape berries from regions Changli (CL) and Gaotai (GT)in eastern and western China,respectively. Some genes required for carbohydrate metabolism, such as hexose transporter, L-idonate dehydrogenase, and phosphoenolpyruvate carboxylase, are significantly upregulated in the CL berries in relation to the GT berries, which positively correlated with the sugar and organic acid accumulations) [Sun 2015]
Subunits in Vitis vinifera: x * 40000, SDS-PAGE [DeBolt 2006]
Molecular weight in Vitis vinifera: 40000 Da (x * 40000, SDS-PAGE) [DeBolt 2006]
Cloning in Vitis vinifera: expressed in Escherichia coli BL21(DE3) pLysS cells [DeBolt 2006]; IdnDh gene, quantitative expression analysis on transcriptional and translational levels in fruits of different stages [Wen 2010]; gene LidnDH, DNA library construction from a single pool of six samples, DNA sequence determination and comparisons, quantitative real-time PCR enzyme expression analysis in different regional samples of cv. Cabernet Sauvignon berries [Sun 2015]
Names used in Vitis vinifera: L-IdnDH [DeBolt 2006, Wen 2010]; L-idonate dehydrogenase [Wen 2010, Sun 2015]; LidnDH [Sun 2015]

Protein in Aspergillus niger: studied in [Kuivanen 2017]
Natural substrates and products in Aspergillus niger: 5-dehydro-D-gluconate + NADH + H+ <=> L-idonate + NAD+ [Kuivanen 2017]; L-idonate + NAD+ <=> 5-dehydro-D-gluconate + NADH + H+ [Kuivanen 2017]
Cofactors in Aspergillus niger: NAD+ (GluE has a strict requirement for NAD+/NADH as cofactors) [Kuivanen 2017]; NADH (GluE has a strict requirement for NAD+/NADH as cofactors) [Kuivanen 2017]
KM in Aspergillus niger: 8.4 mM for 5-Dehydro-D-gluconate (pH 8.0, temperature not specified in the publication) [Kuivanen 2017]; 30.9 mM for L-Idonate (pH 7.0, temperature not specified in the publication) [Kuivanen 2017]
kcat in Aspergillus niger: 5.5 s-1 for L-Idonate (pH 7.0, temperature not specified in the publication) [Kuivanen 2017]; 7.2 s-1 for 5-Dehydro-D-gluconate (pH 8.0, temperature not specified in the publication) [Kuivanen 2017]
kcat/KM in Aspergillus niger: 0.18 mM-1 s-1 for L-Idonate (pH 7.0, temperature not specified in the publication) [Kuivanen 2017]; 0.86 mM-1 s-1 for 5-Dehydro-D-gluconate (pH 8.0, temperature not specified in the publication) [Kuivanen 2017]
Function in Aspergillus niger: malfunction (gluD deletion results in accumulation of 2-keto-L-gulonate in the liquid cultivation, while the gluE deletion results in reduced growth and cessation of the D-glucuronic acid catabolism) [Kuivanen 2017]; metabolism (in the filamentous fungus Aspergillus niger, the enzymes that are known to be part of the D-glucuronic acid catabolism pathway are the NADPH requiring D-glucuronic acid reductase forming L-gulonate and the NADH requiring 2-keto-L-gulonate reductase that forms L-idonate. With the aid of RNA sequencing two more enzymes of the pathway are identified. The first is a NADPH requiring 2-keto-L-gulonate reductase that forms L-idonate, GluD (EC 1.1.1.264). The second is a NAD+ requiring L-idonate 5-dehydrogenase forming 5-keto-gluconate, GluE. The genes coding for these two enzymes are clustered and share the same bidirectional promoter) [Kuivanen 2017]
Variants in Aspergillus niger: identification of a gene cluster encoding NADPH-dependent, L-idonate forming, 2-keto-L-gulonate reductase and NAD+-dependent L-idonate 5-dehydrogenase which forms 5-keto-D-gluconate. These genes are involved in the fungal D-glcUA catabolism and the reaction catalyzed by the latter enzyme is a direct continuation for the previously identified reaction by the action of GluC. Generation of a gene gluE deletion mutant strain, phenotype, overview. The gluE deletion in Aspergillus niger causes a phenotype with reduced growth and ceased D-glcUA consumption [Kuivanen 2017]
pH optimum in Aspergillus niger: 7 (assay at, L-idonate oxidation) [Kuivanen 2017]; 8 (assay at, 5-dehydro-D-gluconate reduction) [Kuivanen 2017]
Cloning in Aspergillus niger: gene gluE, clustered with gene gluD, DNA and amino acid sequence determination and analysis, recombinant expression in Saccharomyces cerevisiae strains ATCC 90845 and modified CEN.PK2, subcloning in Escherichia coli strain TOP10 [Kuivanen 2017]
Names used in Aspergillus niger: GluE [Kuivanen 2017]; L-idonate 5-dehydrogenase [Kuivanen 2017]; NAD+ requiring L-idonate 5-dehydrogenase [Kuivanen 2017]

Protein in Aspergillus niger ATCC 1015 / Aspergillus niger CBS 113.46: studied in [Kuivanen 2017]
Natural substrates and products in Aspergillus niger ATCC 1015 / Aspergillus niger CBS 113.46: L-idonate + NAD+ <=> 5-dehydro-D-gluconate + NADH + H+ [Kuivanen 2017]

Protein in Vitis vinifera Cabernet Sauvignon / Vitis vinifera Syrah: VIT_16s0100g00290 (Q1PSI9) [Wen 2010]

References:
[DeBolt 2006] DeBolt, S.; Cook, D.R.; Ford, C.M. L-tartaric acid synthesis from vitamin C in higher plants (2006), Proc. Natl. Acad. Sci. USA, 103, 5608-5613.
[Wen 2010] Wen, Y.Q.; Li, J.M.; Zhang, Z.Z.; Zhang, Y.F.; Pan, Q.H. Antibody preparation, gene expression and subcellular localization of L-idonate dehydrogenase in grape berry (2010), Biosci. Biotechnol. Biochem., 74, 2413-2417.
[Sun 2015] Sun, R.; He, F.; Lan, Y.; Xing, R.; Liu, R.; Pan, Q.; Wang, J.; Duan, C. Transcriptome comparison of Cabernet Sauvignon grape berries from two regions with distinct climate (2015), J. Plant Physiol., 178, 43-54 .
[Kuivanen 2017] Kuivanen, J.; Arvas, M.; Richard, P. Clustered genes encoding 2-keto-L-gulonate reductase and L-idonate 5-dehydrogenase in the novel fungal D-glucuronic acid pathway (2017), Front. Microbiol., 8, 225 .